RPL6A (SGD:S000004538)
GO-CAM causal activity model. Organism: Saccharomyces cerevisiae S288C.

Annotated activities:
- RPL6A has RNA binding [direct assay: PMID 6337137]
- RPL6A acts in ribosomal large subunit assembly [mutant phenotype: PMID 3282992]
- RPL6A acts in cytoplasmic translation [direct assay: PMID 18782943]
- RPL6A has structural constituent of ribosome [direct assay: PMID 18782943]
Other statements:
- RPL6A (part of cytosolic large ribosomal subunit) [direct assay: PMID 18782943]